Organism: Mus musculus
Source: CellChatDB v2

Ligand -> receptor pairs (+ joins subunits):
Nrg1 -> Erbb3 (secreted signaling; KEGG: mmu04012)
Nrg1 -> Erbb2+Erbb3 (secreted signaling; KEGG: mmu04012)
Nrg1 -> Erbb4 (secreted signaling; KEGG: mmu04012)
Nrg1 -> Erbb2+Erbb4 (secreted signaling; KEGG: mmu04012)
Nrg2 -> Erbb3 (secreted signaling; KEGG: mmu04012)
Nrg2 -> Erbb2+Erbb3 (secreted signaling; KEGG: mmu04012)
Nrg2 -> Erbb4 (secreted signaling; KEGG: mmu04012)
Nrg2 -> Erbb2+Erbb4 (secreted signaling; KEGG: mmu04012)
Nrg3 -> Erbb4 (secreted signaling; KEGG: mmu04012)
Nrg3 -> Erbb2+Erbb4 (secreted signaling; KEGG: mmu04012)
Nrg4 -> Erbb4 (secreted signaling; KEGG: mmu04012)
Nrg4 -> Erbb2+Erbb4 (secreted signaling; KEGG: mmu04012)
Nrg1 -> Itgav+Itgb3 (secreted signaling; PMID 20682778)
Nrg1 -> Itga6+Itgb4 (secreted signaling; PMID 20682778)

Ligand-side genes: Nrg1 (Pro-neuregulin-1, membrane-bound isoform); Nrg2 (Pro-neuregulin-2, membrane-bound isoform); Nrg3 (Pro-neuregulin-3, membrane-bound isoform); Nrg4 (Pro-neuregulin-4, membrane-bound isoform)
Receptor genes: Erbb2 (Receptor tyrosine-protein kinase erbB-2); Erbb3 (Receptor tyrosine-protein kinase erbB-3); Erbb4 (Receptor tyrosine-protein kinase erbB-4); Itga6 (Integrin alpha-6); Itgav (Integrin alpha-V); Itgb3 (Integrin beta-3); Itgb4 (Integrin beta-4)

Signalling family: NRG signalling